PCNT (Homo sapiens): relations recorded in PhosphoSitePlus

PCNT has its phosphorylation controlled by PLK1 [PMID 22184200, 24466316].